EC 2.7.1.78: polynucleotide 5'-hydroxyl-kinase (BRENDA) (part 2 of 4)
Reaction: ATP + 5'-dephospho-DNA = ADP + 5'-phospho-DNA

Protein in Homo sapiens: HeLa cells [Maunders 1993, Shuman 1979]; studied in [Fanta 2001, Karimi-Busheri 2007, Audebert 2006, Dobson 2006, Freschauf 2009, Whiteside 2010, Weinfeld 2011, Heindl 2010, Li 2011, Schellenberg 2011, Mair 2013, Karaca 2014, Chatterjee 2015, Tsukada 2020]; bifunctional enzyme with both 5-DNA kinase and 3-DNA phosphatase activity [Mani 2003]; PNKP (Q96T60) [Freschauf 2010]; CLP1 (Q92989) [Schaffer 2014]
Reaction and mechanism in Homo sapiens: ATP + 5'-dephospho-DNA = ADP + 5'-phospho-DNA (mechanism involves a ternary complex of enzyme, ATP and DNA) [Mani 2003]
Natural substrates and products in Homo sapiens: ATP + 5'-dephospho-DNA -> ADP + 5'-phospho-DNA [Maunders 1993, Shuman 1979, Whiteside 2010, Li 2011, Schellenberg 2011, Mair 2013, Karaca 2014, Schaffer 2014, Tsukada 2020]; ATP + 5'-dephospho-DNA -> ADP + 5'-phospho-DNA (involved in repair of DNA single strand breaks) [Fanta 2001]; ATP + 5'-dephospho-DNA <=> ADP + 5'-phospho-DNA [Freschauf 2009, Freschauf 2010]; PNKP function is modulated by interaction with the DNA repair scaffold proteins XRCC1 and XRCC4, which is mediated by binding of the PNKP forkhead-associated domain to phosphorylated motifs on XRCC1 and XRCC4, overview. Phosphorylation-independent interaction between PNKP and XRCC1 in human cells, since a non-phosphorylated XRCC1S518A/T519A/T523A triple mutant is also bound [Weinfeld 2011]; ATP + 5'-dsRNA -> ADP + 5'-phospho-dsRNA [Heindl 2010]; PALF nuclease activity acts on single-stranded DNA or overhangs of duplex substrates. PALF does not open DNA hairpins. Reduction of PALF in vivo reduces the joining of incompatible DNA ends, PALF can function in concert with other nonhomologous DNA end joining proteins. PALF is able to resect 3 overhanging nucleotides and permit XRCC4-DNA ligase IV to complete the joining process in a manner that is as efficient as Artemis. Role for polynucleotide kinase and aprataxin-like forkhead-associated, PALF, in nonhomologous DNA end joining [Li 2011]; additional information; comment, then products: the enzyme plays a role in tRNA splicing. The ATP-binding and/or hydrolysis capacity of CLP1 is required to enhance pre-tRNA cleavage (not stated) [Mair 2013]
Substrates and products in Homo sapiens: ATP + 5'-dephospho-RNA -> ADP + 5'-phospho-RNA (no activity) [Maunders 1993]; ATP + synthetic oligonucleotide -> ADP + oligonucleotide 5'-phosphate [Maunders 1993]; CTP + 5'-dephospho-DNA -> CDP + 5'-phospho-DNA [Maunders 1993]; GTP + 5'-dephospho-DNA -> GDP + 5'-phospho-DNA [Maunders 1993]; enzyme also has DNA 3'-phosphatase activity [Maunders 1993, Fanta 2001]; ATP + 5'-dephospho-RNA -> ADP + 5'-phospho-RNA (much more efficient as substrate than DNA) [Shuman 1979]; ATP + 5'-hydroxyl poly(A) -> ? [Shuman 1979]; ATP + 5'-hydroxyl poly(C) -> ? [Shuman 1979]; ATP + synthetic oligonucleotide -> ADP + oligonucleotide 5'-phosphate (5'-hydroxyl poly(A)) [Shuman 1979]; ATP + synthetic oligonucleotide -> ADP + oligonucleotide 5'-phosphate (5'-hydroxyl poly(C)) [Shuman 1979]; ATP + synthetic oligonucleotide -> ADP + oligonucleotide 5'-phosphate (low activity with 5'-hydroxyl poly(I)) [Shuman 1979]; ATP + synthetic oligonucleotide -> ADP + oligonucleotide 5'-phosphate (5'-hydroxyl poly(dA), at 6% of 5'-hydroxyl poly(A)) [Shuman 1979]; CTP + 5'-dephospho-DNA -> CDP + 5'-phospho-DNA (CTP gives 15% of the activity with ATP) [Shuman 1979]; CTP + 5'-dephospho-RNA -> CDP + 5'-phospho-RNA (less effective than ATP) [Shuman 1979]; GTP + 5'-dephospho-DNA -> GDP + 5'-phospho-DNA (GTP gives 15% of the activity with ATP) [Shuman 1979]; [gamma-S]GTP + 5'-dephospho-RNA -> [gamma-S]GDP + 5'-phospho-RNA (less effective than ATP) [Shuman 1979]; ATP + 5'-dephospho-DNA -> ADP + 5'-phospho-DNA [Fanta 2001, Karimi-Busheri 2007, Audebert 2006, Dobson 2006, Mair 2013, Karaca 2014]; recombinant Nol9 phosphorylates single-stranded and double-stranded RNA and DNA substrates with high efficiency, mainly pre-60S rRNP particles. Nol9 is able to transfer a phosphate to 5' ends of dsRNAs, but cannot phosphorylate 3' termini [Heindl 2010]; the enzyme plays a role in tRNA splicing. The ATP-binding and/or hydrolysis capacity of CLP1 is required to enhance pre-tRNA cleavage; products: (not stated) [Mair 2013]
Cofactors in Homo sapiens: ATP (dependent on) [Maunders 1993, Shuman 1979]; CDP [Maunders 1993, Shuman 1979]; CTP [Maunders 1993, Shuman 1979]; GDP [Maunders 1993, Shuman 1979]; GTP [Maunders 1993, Shuman 1979]; ATP (best at 2 mM) [Shuman 1979]; ATP [Karimi-Busheri 2007, Audebert 2006, Dobson 2006, Freschauf 2009, Whiteside 2010, Freschauf 2010, Li 2011, Schellenberg 2011]; ATP (the ATP binding site is defined by the Walker A (P-loop) and B motifs conserved in various kinases, as well as an Asp396 that activates the 5'-OH for attack on the ATP gamma-phosphate) [Weinfeld 2011]
Metals and ions in Homo sapiens: Mg2+ [Maunders 1993, Freschauf 2009]; Mn2+ (can partially replace Mg2+ in activation) [Maunders 1993]; Ca2+ (divalent cation required, slight activation in absence of MgCl2) [Shuman 1979]; Ca2+ (about 17% of the activity with Mn2+, synergistic to Mn2+) [Shuman 1979]; divalent cations (absolutely required) [Shuman 1979]; Mg2+ (Mg2+ or Mn2+ effective in activation) [Shuman 1979]; Mg2+ (86% of the activity with Mn2+) [Shuman 1979]; Mn2+ (Mg2+ or Mn2+ effective in activation) [Shuman 1979]; Mn2+ (maximal activation at 0.6-1.0 mM, inhibition above 1 mM) [Shuman 1979]; Zn2+ (no activation, inhibition in presence of Mg2+) [Shuman 1979]; Mg2+ (required) [Li 2011, Schellenberg 2011]
Activators (+) in Homo sapiens: polyamines (stimulate) [Maunders 1993]; sulfhydryl reagents [Maunders 1993, Shuman 1979]; bovine serum albumin [Shuman 1979]; dithiothreitol [Shuman 1979]; XRCC1 (mechanism underlying XRCC1-induced stimulation of PNKP, XRCC1 displaces PNKP from the reaction product, and addition of XRCC1 increases PNKP enzymatic turnover) [Weinfeld 2011]; XRCC4 [Weinfeld 2011]
Inhibitors (-) in Homo sapiens: diphosphate [Maunders 1993, Shuman 1979]; KCl [Maunders 1993]; NaCl [Maunders 1993]; NH4+ [Maunders 1993]; phosphate [Maunders 1993]; 5'-AMP (weak) [Shuman 1979]; 5'-Hydroxyl poly(I) (in combination with 5'-hydroxyl poly(A) or poly(C)) [Shuman 1979]; ADP [Shuman 1979]; Cu2+ (inhibits in presence of MgCl2) [Shuman 1979]; KCl (weak inhibition, 50% at about 0.3 M) [Shuman 1979]; Mn2+ (inhibition above 1 mM) [Shuman 1979]; N-ethylmaleimide [Shuman 1979]; NaCl (weak inhibition, 50% at about 0.3 M) [Shuman 1979]; NH4+ (50% at about 0.3 M; weak inhibition) [Shuman 1979]; phosphate (weak) [Shuman 1979]; Ribonucleoside 3'-phosphates (weak) [Shuman 1979]; sulfate (weak) [Shuman 1979]; Zn2+ (inhibition in presence of Mg2+) [Shuman 1979]; beta,gamma-imidoadenosine 5'-triphosphate (binds with high affinity, similar to ATP) [Mani 2003]; 2-(1-hydroxyundecyl)-1-(4-nitrophenylamino)-6-phenyl-6,7a-dihydro-1H-pyrrolo[3,4-b]pyridine-5,7(2H,4aH)-dione (A12B4C3) [Freschauf 2009]; 2-(hydroxy(3,4,5-trimethoxyphenyl)methyl)-1-(4-nitrophenylamino)-6-phenyl-6,7a-dihydro-1H-pyrrolo[3,4-b]pyridine-5,7(2H,4aH)-dione (A6B4C3) [Freschauf 2009]; 2-(hydroxy(phenyl)methyl)-1-(4-nitrophenylamino)-6-phenyl-6,7a-dihydro-1H-pyrrolo[3,4-b]pyridine-5,7(2H,4aH)-dione (A1B4C3) [Freschauf 2009]; 2-(hydroxy(thiophen-2-yl)methyl)-6-methyl-1-(phenylamino)-6,7a-dihydro-1H-pyrrolo[3,4-b]pyridine-5,7(2H,4aH)-dione (A39B1C2) [Freschauf 2009]; tert-butyl 2-(1-hydroxy-2,2-diphenylethyl)-6-methyl-5,7-dioxo-2,4a,5,6,7,7a-hexahydro-1H-pyrrolo[3,4-b]pyridine-1yl-carbamate (A26B11C2) [Freschauf 2009]; Cd2+ [Whiteside 2010]; Cu2+ [Whiteside 2010]; 2-(1-hydroxyundecyl)-1-(4-nitrophenylamino)-6-phenyl-6,7a-dihydro-1H-pyrrolo[3,4-b]pyridine-5,7(2H,4aH)-dione (A12B4C3, noncompetitive inhibition) [Freschauf 2010]; productive engagement of a 3'-phosphate terminus may block access of a 5'-hydroxyl to the kinase active site [Schellenberg 2011]
Ki in Homo sapiens: effect of A12B4C3 binding on the W331F mutant, 95% inhibition [Freschauf 2010]; effect of A12B4C3 binding on the W402F mutant, 6% inhibition [Freschauf 2010]; effect of A12B4C3 binding on the WFX402 mutant, 90% inhibition [Freschauf 2010]; effect of A12B4C3 binding on the wild-type PNKP, 100% inhibition [Freschauf 2010]
IC50 in Homo sapiens: 0.00006 mM for 2-(1-hydroxyundecyl)-1-(4-nitrophenylamino)-6-phenyl-6,7a-dihydro-1H-pyrrolo[3,4-b]pyridine-5,7(2H,4aH)-dione [Freschauf 2009]
KM in Homo sapiens: 0.0025 mM for 5'-hydroxyl poly(A) (pH 8.4, 37°C) [Shuman 1979]; 0.0034 mM for 5'-hydroxyl poly(C) (pH 8.4, 37°C) [Shuman 1979]; 0.5 mM for ATP (pH 8.4, 37°C) [Shuman 1979]
Specific activity in Homo sapiens: 0.125 µmol/min/mg (purified enzyme, substrate RNA) [Shuman 1979]
Function in Homo sapiens: malfunction (PNKP depletion in human cells renders cells sensitive to camptothecin. A small molecule inhibitor of PNKP phosphatase activity enhances the sensitivity of cells to IR and camptothecin. Enzyme mutational defects can cause neurological disorders with various symptoms, e.g. a severe neurological autosomal recessive disease characterized by microcephaly, intractable seizures and developmental delay) [Weinfeld 2011]; molecular architecture of the enzyme, overview. The mammalian enzyme preferentially phosphorylates 5'-hydroxyl termini within nicked, gapped or double-strand breaks with single-stranded 3'-overhanging ends, whereas single-stranded 5'-termini or blunt double-stranded ends are phosphorylated less efficiently. The selective recognition of the larger, double-stranded DNA substrates is effected by a broad DNA recognition groove composed of two distinct positively charged surfaces. Mechanisms of single-strand break and double-strand break repairs, and of base excision repair, overview [Weinfeld 2011]; physiological function (polynucleotide kinase/phosphatase is an essential enzyme for the repair of damaged DNA termini. PNKP possesses both 5'-kinase and 3'-phosphatase activities that are frequently required for processing of single- and double-strand break termini) [Weinfeld 2011]; malfunction (depletion of Nol9 leads to a severe impairment of ribosome biogenesis. Upon Nol9 knockdown, specific maturation defect at the 5' end of the predominant 5.8S short-form rRNA (5.8SS) occur, possibly due to the Nol9 requirement for 5'>3' exonucleolytic trimming) [Heindl 2010]; metabolism (polynucleotide 5-kinase Nol9 is involved in ribosomal RNA processing) [Heindl 2010]; physiological function (the nonribosomal protein Nol9 is a polynucleotide 5'-kinase that sediments primarily with the pre-60S and pre-40S ribosomal particles in HeLa nuclear extracts. The polynucleotide kinase activity of Nol9 is required for processing of large subunit rRNA and efficient generation of the 5.8S and 28S rRNAs from the 32S precursor) [Heindl 2010]; malfunction (knockdown of polynucleotide kinase and aprataxin-like forkhead-associated using siRNA reduces rejoining of two incompatible I-SceI-generated DNA ends by 50%) [Li 2011]; the nuclease activity of polynucleotide kinase and aprataxin-like forkhead-associated is not affected by Ku or XRCC4-DNA ligase IV [Li 2011]; physiological function (polynucleotide kinase and aprataxin-like forkhead-associated protein (PALF) acts as both a single-stranded DNA endonuclease and a single-stranded DNA 3 exonuclease and can participate in DNA end joining in a biochemical system, they use the forkhead-associated domain to bind to x-ray repair complementing defective repair in Chinese hamster cells 4, XRCC4, overview) [Li 2011]
Function in Homo sapiens: PNK domain architecture, overview [Schellenberg 2011]; physiological function (bifunctional polynucleotide kinase/phosphatase contains both DNA 5'-kinase and 3'-phosphatase activities required for restoration of 3'-hydroxyls and 5'-phosphates needed to seal the broken DNA. Cellular DNA is constantly assaulted by ionizing radiation and reactive oxygen species. This damage, along with the products of some DNA repair enzymes, may contain 5' hydroxyls or 3' phosphates. These are converted by PNK to 5' phosphates and 3' hydroxyls, which are required for DNA polymerases and DNA ligases to complete repair of the damaged DNA. Productive engagement of a 3'-phosphate terminus may block access of a 5'-hydroxyl to the kinase active site) [Schellenberg 2011]; malfunction the lack of CLP1 kinase activity leads to progressive motor neuron loss and accumulation of novel 5' leader-5' exon tRNA fragments [Mair 2013]; malfunction mutations lead to a loss of enzyme interaction with the tRNA splicing endonuclease complex, largely reduced pretRNA cleavage activity, and accumulation of linear tRNA introns. The affected individuals develop severe motor-sensory defects, cortical dysgenesis, and microcephaly [Karaca 2014]; physiological function (PNKP stably associates with ataxin-3. Purified wild-type ataxin-3 stimulates, and the mutant form specifically inhibits, PNKP's 3'-phosphatase activity in vitro. ATXN3-deficient cells also show decreased PNKP activity) [Chatterjee 2015]; physiological function (polynucleotide kinase phosphatase is a DNA repair factor with dual enzymatic functions, i.e., phosphorylation of 5'-end and dephosphorylation of 3'-end, which are prerequisites for DNA ligation and, thus, is involved in multiple DNA repair pathways, i.e., base excision repair, single-strand break repair and double-strand break repair through nonhomologous end joining) [Tsukada 2020]
Localisation in Homo sapiens: nucleus [Shuman 1979, Tsukada 2020]
Source tissue in Homo sapiens: cell culture (HeLa cells) [Maunders 1993, Shuman 1979]; HeLa cell [Maunders 1993, Shuman 1979, Mair 2013]; liver [Maunders 1993]; A-549 cell [Karimi-Busheri 2007, Freschauf 2009, Freschauf 2010]; glioma cell line [Karimi-Busheri 2007]; lung adenocarcinoma cell line [Karimi-Busheri 2007]; MDA-MB-231 cell [Freschauf 2009]; MRC-5 cell [Whiteside 2010]; fibroblast [Karaca 2014]; HEK-293 cell [Chatterjee 2015, Tsukada 2020]; SH-SY5Y cell [Chatterjee 2015]; U2-OS cell [Tsukada 2020]
Variants in Homo sapiens: D171A (complete loss of activity) [Dobson 2006]; D173A (complete loss of activity) [Dobson 2006]; K378A (complete loss of activity) [Dobson 2006]; W331F (single mutant, 90% phosphatase activity) [Freschauf 2010]; W402F (single mutant, 85% phosphatase activity) [Freschauf 2010]; WFX402 (mutant, all tryptophans except 402 are replaced by phenylalanine, 85% phosphatase activity) [Freschauf 2010]; K127A inactive [Mair 2013, Karaca 2014]; R140H the mutation negatively affects enzyme function [Karaca 2014]; R140H (the mutation does not destabilize the protein but substantially impairs kinase activity (less than 40% compared to the wild type). The mutation is associated with degeneration/hypoplasia of the central nervous system) [Schaffer 2014]; K138A/R35A (the mutant shows impaired nuclear localization as compared to the wild type enzyme) [Tsukada 2020]
Subunits in Homo sapiens: epitope-mapping using specific monoclonal antibody [Fanta 2001]; monomer (1 * 58000, SDS-PAGE, 1 * 57102, calculated) [Mani 2003]; PNKP is a multi-domain enzyme that consists of an N-terminal forkhead-associated domain and a C-terminal catalytic domain composed of fused phosphatase and kinase subdomains [Weinfeld 2011]; separate kinase and phosphatase catalytic activities are located in two halves of an interconnected bilobed catalytic domain that is flexibly linked to an aminoterminal phosphoprotein-binding forkhead-associated domain [Schellenberg 2011]; x * 48000, SDS-PAGE [Schaffer 2014]
Molecular weight in Homo sapiens: 57102 Da (1 * 58000, SDS-PAGE, 1 * 57102, calculated) [Mani 2003]; 58000 Da (sedimentation equilibrium analysis) [Mani 2003]; 57100 Da [Freschauf 2009]; 48000 Da (x * 48000, SDS-PAGE) [Schaffer 2014]
pH optimum in Homo sapiens: 5.5 (assay at) [Shuman 1979]; 5.5 (substrate DNA) [Shuman 1979]; 7.9-8.9 [Shuman 1979]; 8.4 (assay at, substrate RNA) [Shuman 1979]; 7.4 (activity assay) [Freschauf 2009]; 7.8 (inhibition assay) [Whiteside 2010]; 7.4 (inhibition assay) [Freschauf 2010]; 7.5 (assay at) [Li 2011]
pH range in Homo sapiens: 6.5-8.9 (pH 6.5: about 50% of activity maximum, pH 7.9-8.9: activity maximum, substrate RNA) [Shuman 1979]
Temperature optimum in Homo sapiens: 37 °C [Maunders 1993]; 37 °C (assay at) [Shuman 1979, Li 2011]; 37 °C (activity assay) [Freschauf 2009]; 37 °C (inhibition assay) [Whiteside 2010, Freschauf 2010]
Thermal stability in Homo sapiens: 25 °C (marked temperature lability in absence of substrate) [Maunders 1993]; 45 °C [Maunders 1993]; 45 °C (57% loss of RNA-dependent activity, 34% of DNA-dependent activity) [Shuman 1979]; 55 °C (5 min, complete loss of activity) [Shuman 1979]
Stability in Homo sapiens: bovine serum albumin and dithiothreitol stabilize the enzyme during activity assay [Shuman 1979]
Storage in Homo sapiens: 0°C, 10% loss of activity after 2 months [Shuman 1979]
Cloning in Homo sapiens: expression as soluble His-tagged protein in Escherichia coli [Fanta 2001]; expression of truncated enzyme, residue Met140 to C-terminus, in Escherichia coli [Fanta 2001]; expressed in Escherichia coli Rosetta2(DE3)pLysS cells [Dobson 2006]; a vector encoding N-terminally Strep II epitope-tagged polynucleotide kinase is prepared, the protein is expressed in Escherichia coli Rosetta 2 DE3 pLysS cells [Whiteside 2010]; the PNKP mutants are subcloned into the vector pET16b for expression in Escherichia coli BL21DE3 pLysS cells [Freschauf 2010]; expression of GST-tagged human Nol9 in Spodoptera frugiperda Sf9 insect cells [Heindl 2010]; expression of N-terminally His-tagged polynucleotide kinase and aprataxin-like forkhead-associated in Escherichia coli strain BL21(DE3) [Li 2011]
Purification in Homo sapiens: 431fold [Shuman 1979]; recombinant His-tagged full length enzyme and recombinant truncated enzyme from Escherichia coli [Fanta 2001]; Ni-NTA agarose column chromatography [Dobson 2006]; using Strep-Tactin resin [Whiteside 2010]; the mutant proteins are purified using ProBond resin [Freschauf 2010]; recombinant GST-tagged human Nol9 from Sf9 insect cells by glutathione affinity chromatography [Heindl 2010]; recombinant N-terminally His-tagged polynucleotide kinase and aprataxin-like forkhead-associated from Escherichia coli strain BL21(DE3) by nickel affinity chromatography and gel filtration [Li 2011]
Application in Homo sapiens: medicine (A12B4C3 enhances the radiosensitivity of human A549 lung carcinoma and MDA-MB-231 breast adenocarcinoma cells by a factor of two) [Freschauf 2009]; medicine (human Machado-Joseph disease patients' brain samples show a significant accumulation of DNA strand breaks. PNKP stably associates with ataxin-3, a polyglutamine repeat-containing protein mutated in spinocerebellar ataxia type 3, i.e. Machado-Joseph disease) [Chatterjee 2015]
Names used in Homo sapiens: enzyme also possesses a 3'-phosphatase activity [Maunders 1993, Fanta 2001]; PNK [Karimi-Busheri 2007, Audebert 2006, Dobson 2006, Whiteside 2010, Li 2011, Schellenberg 2011]; polynucleotide kinase (bifunctional enzyme possessing a 5'-DNA kinase activity and a 3'-phosphatase activity) [Karimi-Busheri 2007]; polynucleotide kinase (major cellular 3' DNA phosphatase which also possesses a 5' kinase activity) [Audebert 2006]; polynucleotide kinase (the phosphatase activity of the purified enzyme is significantly more active than its kinase activity) [Dobson 2006]; hPNKP [Freschauf 2009]; PNKP [Freschauf 2009, Freschauf 2010, Weinfeld 2011, Schellenberg 2011, Tsukada 2020]; polynucleotide kinase/phosphatase [Freschauf 2009, Freschauf 2010, Weinfeld 2011, Schellenberg 2011]; polynucleotide kinase [Whiteside 2010]; 5' end-specific RNA/DNA kinase [Heindl 2010]; Nol9 [Heindl 2010]; PALF [Li 2011]; polynucleotide kinase and aprataxin-like forkhead-associated [Li 2011]; cleavage and polyadenylation factor I subunit [Mair 2013]; CLP1 [Mair 2013, Karaca 2014, Schaffer 2014]; HEAB originally termed [Mair 2013]; tRNA endonuclease complex [Schaffer 2014]; TSEN [Schaffer 2014]; polynucleotide kinase phosphatase [Tsukada 2020]

Protein in Rattus norvegicus: enzyme also has DNA 3'-phosphatase activity [Habraken 1988, Habraken 1983]; studied in [Maunders 1993, Fejes 1980, Teraoka 1975, Pheiffer 1979, Bosdal 1985, Levin 1976, Karimi-Busheri 1997]
Reaction and mechanism in Rattus norvegicus: ATP + 5'-dephospho-DNA = ADP + 5'-phospho-DNA (random reaction mechanism) [Fejes 1980]; ATP + 5'-dephospho-DNA = ADP + 5'-phospho-DNA (random order sequential mechanism) [Pheiffer 1979]
Natural substrates and products in Rattus norvegicus: ATP + 5'-dephospho-DNA -> ADP + 5'-phospho-DNA [Habraken 1988, Maunders 1993, Fejes 1980, Teraoka 1975, Pheiffer 1979, Bosdal 1985, Levin 1976, Karimi-Busheri 1997]; ATP + 5'-dephospho-DNA <=> ADP + 5'-phospho-DNA [Maunders 1993, Pheiffer 1979, Levin 1976]
Substrates and products in Rattus norvegicus: ATP + 5'-dephospho-DNA -> ADP + 5'-phospho-DNA (native and heat denatured DNA) [Habraken 1988]; ATP + nucleoside-3'-monophosphate -> ADP + nucleoside-3',5'-diphosphate [Habraken 1988, Maunders 1993]; enzyme also has DNA 3'-phosphatase activity [Habraken 1988, Habraken 1983, Maunders 1993, Karimi-Busheri 1997]; ATP + 5'-dephospho-DNA -> ADP + 5'-phospho-DNA [Habraken 1983]; ATP + 5'-dephospho-DNA -> ADP + 5'-phospho-DNA (double stranded DNA) [Maunders 1993]; ATP + 5'-dephospho-DNA <=> ADP + 5'-phospho-DNA (double stranded DNA) [Maunders 1993]; ATP + 5'-dephospho-DNA -> ADP + 5'-phospho-DNA (large DNA fragments released by nuclease treatment) [Maunders 1993]; ATP + 5'-dephospho-DNA <=> ADP + 5'-phospho-DNA (large DNA fragments released by nuclease treatment) [Maunders 1993]; ATP + 5'-dephospho-DNA -> ADP + 5'-phospho-DNA (single stranded DNA) [Maunders 1993, Karimi-Busheri 1997]; ATP + 5'-dephospho-DNA <=> ADP + 5'-phospho-DNA (single stranded DNA) [Maunders 1993]; ATP + 5'-dephospho-RNA -> ADP + 5'-phospho-RNA (no activity) [Maunders 1993, Pheiffer 1979, Levin 1976]; ATP + 5'-dephospho-RNA -> ADP + 5'-phospho-RNA (enzyme cannot act on RNA less than 10 bases in length) [Maunders 1993]; ATP + 5'-dephospho-RNA -> ADP + 5'-phospho-RNA (solely RNA-specific) [Maunders 1993]; ATP + synthetic oligonucleotide -> ADP + oligonucleotide 5'-phosphate (oligodeoxynucleotides of chain length above 10-12 residues) [Maunders 1993, Levin 1976]; CTP + 5'-dephospho-DNA -> CDP + 5'-phospho-DNA [Maunders 1993]; GTP + 5'-dephospho-DNA -> GDP + 5'-phospho-DNA [Maunders 1993]; UTP + 5'-dephospho-DNA -> UDP + 5'-phospho-DNA [Maunders 1993]; ATP + 5'-dephospho-DNA -> ADP + 5'-phospho-DNA (native and denatured DNA are substrates for the reverse reaction; product: reverse reaction is promoted by a variety of other nucleoside diphosphates but not by ATP) [Pheiffer 1979]; ATP + 5'-dephospho-DNA <=> ADP + 5'-phospho-DNA (native and denatured DNA are substrates for the reverse reaction; product: reverse reaction is promoted by a variety of other nucleoside diphosphates but not by ATP) [Pheiffer 1979]; ATP + 5'-dephospho-DNA -> ADP + 5'-phospho-DNA (native and denatured DNA are substrates for the reverse reaction; product: native and heat denatured DNA serve as substrates for the reverse reaction) [Pheiffer 1979]; ATP + 5'-dephospho-DNA <=> ADP + 5'-phospho-DNA (native and denatured DNA are substrates for the reverse reaction; product: native and heat denatured DNA serve as substrates for the reverse reaction) [Pheiffer 1979]
Substrates and products in Rattus norvegicus: ATP + nucleoside-3'-monophosphate -> ADP + nucleoside-3',5'-diphosphate (no activity) [Pheiffer 1979]; ATP + synthetic oligonucleotide -> ADP + oligonucleotide 5'-phosphate (no activity with low molecular weight oligonucleotides) [Pheiffer 1979, Levin 1976]; ATP + 5'-dephospho-DNA -> ADP + 5'-phospho-DNA (nuclease-treated calf thymus DNA) [Bosdal 1985]; ATP + 5'-dephospho-RNA -> ADP + 5'-phospho-RNA (5'-HO-tRNA is a very poor substrate) [Bosdal 1985]; ATP + synthetic oligonucleotide -> ADP + oligonucleotide 5'-phosphate ((dT)10) [Bosdal 1985]; ATP + 5'-dephospho-DNA <=> ADP + 5'-phospho-DNA (double stranded DNA; product: UDP, ADP, GDP and CDP support the reverse reaction) [Levin 1976]; ATP + 5'-dephospho-DNA <=> ADP + 5'-phospho-DNA (large DNA fragments released by nuclease treatment; product: UDP, ADP, GDP and CDP support the reverse reaction) [Levin 1976]; ATP + 5'-dephospho-DNA <=> ADP + 5'-phospho-DNA (single stranded DNA; product: UDP, ADP, GDP and CDP support the reverse reaction) [Levin 1976]; ATP + 5'-dephospho-DNA <=> ADP + 5'-phospho-DNA (native and heat denatured DNA; product: UDP, ADP, GDP and CDP support the reverse reaction) [Levin 1976]; CTP + 5'-dephospho-DNA <=> CDP + 5'-phospho-DNA (UDP, ADP, GDP and CDP support the reverse reaction) [Levin 1976]; GTP + 5'-dephospho-DNA <=> GDP + 5'-phospho-DNA (UDP, ADP, GDP and CDP support the reverse reaction) [Levin 1976]; UTP + 5'-dephospho-DNA <=> UDP + 5'-phospho-DNA (UDP, ADP, GDP and CDP support the reverse reaction) [Levin 1976]; ATP + 5'-dephospho-DNA -> ADP + 5'-phospho-DNA (minimal length of the substrate is 7-8 nucleotides, optimal size is more than 18 nucleotides in length) [Karimi-Busheri 1997]; ATP + 5'-dephospho-DNA -> ADP + 5'-phospho-DNA (specific for DNA) [Karimi-Busheri 1997]; ATP + synthetic oligonucleotide -> ADP + oligonucleotide 5'-phosphate [Karimi-Busheri 1997]
Cofactors in Rattus norvegicus: ATP (dependent on) [Habraken 1988, Habraken 1983, Maunders 1993, Fejes 1980, Teraoka 1975, Pheiffer 1979, Bosdal 1985, Levin 1976, Karimi-Busheri 1997]; CDP [Maunders 1993, Levin 1976]; CTP [Maunders 1993, Levin 1976]; GDP [Maunders 1993, Levin 1976]; GTP [Maunders 1993, Levin 1976]; UDP [Maunders 1993, Levin 1976]; UTP [Maunders 1993, Levin 1976]
Metals and ions in Rattus norvegicus: divalent cations (absolutely required) [Habraken 1988, Teraoka 1975, Bosdal 1985, Levin 1976]; Mg2+ (stimulates) [Habraken 1988]; Mn2+ (most effective divalent cation in activation, best at 1 mM) [Habraken 1988]; maximal activity at ionic strength of 135 mM [Habraken 1988]; Zn2+ (less effective) [Habraken 1988, Teraoka 1975]; Mg2+ [Habraken 1983, Maunders 1993, Teraoka 1975, Pheiffer 1979, Bosdal 1985, Karimi-Busheri 1997]; K+ [Maunders 1993]; Mn2+ (can partially replace Mg2+ in activation) [Maunders 1993, Teraoka 1975, Bosdal 1985]; Na+ [Maunders 1993]; Na+ (maximal activity in presence of 0.1-0.15 M NaCl, higher concentrations inhibit) [Fejes 1980]; Ca2+ [Teraoka 1975]; Ca2+ (Mn2+ or Ca2+ effective in activation) [Teraoka 1975]; Co2+ (less effective) [Teraoka 1975]; Mn2+ (Mn2+ or Ca2+ effective) [Teraoka 1975]; K+ (stimulates, optimal concentration: 0.1 M) [Bosdal 1985]; Na+ (stimulates, optimal concentration: 0.1 M) [Bosdal 1985]; NH4+ (stimulates, optimal concentration 0.1 M) [Bosdal 1985]; Ca2+ (Mg2+, Mn2+, Co2+, Zn2+, Ni2+ or Ca2+ are effective) [Levin 1976]; Co2+ (Mg2+, Mn2+, Co2+, Zn2+, Ni2+ or Ca2+ are effective) [Levin 1976]; divalent cations (Mg2+, Mn2+, Co2+, Zn2+, Ni2+ or Ca2+ are effective, descending order) [Levin 1976]; Mg2+ (Mg2+, Mn2+, Co2+, Zn2+, Ni2+ or Ca2+ are effective) [Levin 1976]; Mn2+ (Mg2+, Mn2+, Co2+, Zn2+, Ni2+ or Ca2+ are effective) [Levin 1976]; Ni2+ (Mg2+, Mn2+, Co2+, Zn2+, Ni2+ or Ca2+ are effective in activation) [Levin 1976]; Zn2+ (Mg2+, Mn2+, Co2+, Zn2+, Ni2+ or Ca2+ are effective) [Levin 1976]
Activators (+) in Rattus norvegicus: polyamines (stimulate) [Maunders 1993]; spermidine [Maunders 1993]; spermine (1 mM enhances activity 3times) [Bosdal 1985]; spermine (inhibition above 1 mM) [Bosdal 1985]; bovine serum albumin [Levin 1976]; spermidine (little influence) [Levin 1976]; spermine (little influence) [Levin 1976]
Inhibitors (-) in Rattus norvegicus: diphosphate [Habraken 1988, Habraken 1983, Maunders 1993, Teraoka 1975, Bosdal 1985]; EDTA [Habraken 1988]; p-hydroxymercuribenzoate (2-mercaptoethanol prevents inhibition) [Habraken 1988]; phosphate [Habraken 1988, Habraken 1983, Maunders 1993, Bosdal 1985]; sulfate [Habraken 1988, Habraken 1983, Teraoka 1975, Bosdal 1985, Levin 1976]; NaCl [Maunders 1993]; NaCl (maximum activity in presence of 0.1-0.15 M NaCl, higher concentrations inhibit) [Fejes 1980]; p-chloromercuribenzoate (reversible by 2-mercaptoethanol) [Teraoka 1975]; phosphate (weak) [Teraoka 1975]; Dextran sulfate (forward and reverse reaction at similar amounts; strong inhibition, competitive to ATP and DNA) [Pheiffer 1979]; heparin [Pheiffer 1979]; no inhibition by chondroitin sulfates A and C, and by dextran [Pheiffer 1979]; sulfate (competitive to ATP, noncompetitive to DNA, less sensitive in the reverse reaction) [Pheiffer 1979]; spermine (1 mM enhances activity 3times, inhibition above 1 mM) [Bosdal 1985]; ADP [Levin 1976]; AgNO3 [Levin 1976]; Cu2+ (inhibits in presence of MgCl2) [Levin 1976]; Deoxyribonucleoside triphosphates [Levin 1976]; Dextran sulfate (strong inhibition) [Levin 1976]; heparin (strong inhibition) [Levin 1976]; iodoacetate [Levin 1976]; p-chloromercuribenzoate [Levin 1976]; Ribonucleoside triphosphates [Levin 1976]
Ki in Rattus norvegicus: 0.2 mM for diphosphate (pH 5.5, 37°C) [Teraoka 1975]; 0.5 mM for sulfate (pH 5.5, 37°C) [Teraoka 1975]; 0.2 mM for sulfate (competitive versus ATP, pH 5.5, 37°C) [Pheiffer 1979]
KM in Rattus norvegicus: 0.00069 mM for ATP (pH 5.5, 37°C) [Habraken 1988]; 0.0039 mM for 5'-OH-DNA (pH 5.5, 37°C) [Habraken 1988]; 0.016 mM for ATP (pH 5.5) [Fejes 1980]; 0.046 mM for 5'-OH-DNA (pH 5.5) [Fejes 1980]; 0.002 mM for ATP (pH 5.5, 37°C) [Levin 1976]
Specific activity in Rattus norvegicus: 0.0418 µmol/min/mg (purified enzyme) [Teraoka 1975]; 0.005 µmol/min/mg (above, purified enzyme, 30°C) [Bosdal 1985]; 0.006 µmol/min/mg (partially purified enzyme) [Levin 1976]; 0.0028 µmol/min/mg (purified enzyme) [Karimi-Busheri 1997]
Localisation in Rattus norvegicus: chromatin [Habraken 1988, Habraken 1983]; nucleus [Fejes 1980, Teraoka 1975, Pheiffer 1979, Levin 1976, Karimi-Busheri 1997]
Source tissue in Rattus norvegicus: liver [Habraken 1988, Habraken 1983, Maunders 1993, Fejes 1980, Teraoka 1975, Pheiffer 1979, Levin 1976, Karimi-Busheri 1997]; testis [Bosdal 1985]
Subunits in Rattus norvegicus: monomer (1 * 40000, SDS-PAGE) [Bosdal 1985]; x * 60000, SDS-PAGE [Karimi-Busheri 1997]
Molecular weight in Rattus norvegicus: 79000 Da (gel filtration) [Habraken 1988]; 80000 Da (gel filtration) [Maunders 1993, Teraoka 1975, Levin 1976]; 38000 Da (gel filtration) [Bosdal 1985]; 40000 Da (1 * 40000, SDS-PAGE) [Bosdal 1985]; 60000 Da (x * 60000, SDS-PAGE) [Karimi-Busheri 1997]
pH optimum in Rattus norvegicus: pH-optimum of 3'-phosphatase activity is 6.0 [Habraken 1988]; 5.5 (assay at) [Habraken 1988, Pheiffer 1979, Karimi-Busheri 1997]; 8 (assay at) [Habraken 1983]; 5.5 [Fejes 1980, Teraoka 1975]; 5.3 [Bosdal 1985]; 5.5 (sharp maximum) [Levin 1976]
pH range in Rattus norvegicus: 4.5-7 (about 80-86% of maximal activity at pH 7.0 and pH 4.5) [Teraoka 1975]; 5-6.5 (pH 5: about 50% of activity maximum, pH 6.5: about 35% of activity maximum) [Levin 1976]
Temperature optimum in Rattus norvegicus: 37 °C (assay at) [Habraken 1988, Habraken 1983, Teraoka 1975, Pheiffer 1979, Karimi-Busheri 1997]; 37 °C [Maunders 1993]
pI in Rattus norvegicus: 8.6 [Habraken 1988]
pH stability in Rattus norvegicus: 5.5 (37°C, unstable below) [Levin 1976]
Thermal stability in Rattus norvegicus: 25 °C (marked temperature lability in absence of substrate) [Maunders 1993]; protection against heat inactivation by ATP or 5'-OH-DNA, not 5'-phospho-DNA, at 0.1-0.15 M NaCl [Fejes 1980]; 65 °C (quick inactivation) [Levin 1976]

References:
[Habraken 1988] Habraken, Y.; Verly, W.G. Further purification and characterization of the DNA 3-phosphatase from rat-liver chromatin which is also a polynucleotide 5-hydroxyl kinase (1988), Eur. J. Biochem., 171, 59-66.
[Habraken 1983] Habraken, Y.; Verly, W.G. The DNA 3-phosphatase and 5-hydroxyl kinase of rat liver chromatin (1983), FEBS Lett., 160, 46-50.
[Maunders 1993] Maunders, M.J. Polynucleotide kinase (EC 2.7.1.78) (1993), Methods Mol. Biol., 16, 343-357.
[Fejes 1980] Fejes, E.; Denes, G. Purification and some properties of polynucleotide kinase from rat liver nuclei (1980), Acta Biochim. Biophys. Acad. Sci. Hung., 15, 275-285.
[Teraoka 1975] Teraoka, H.; Mizuta, K.; Sato, F.; Shimoyachi, M.; Tsukada, K. Polynucleotide kinase from rat-liver nuclei. Purification and properties (1975), Eur. J. Biochem., 58, 297-302.
[Pheiffer 1979] Pheiffer, B.H.; Zimmerman, S.B. Deoxyribonucleic acid kinase from nuclei of rat liver: mechanism, reversal, and inhibitors of the reaction (1979), Biochemistry, 18, 2960-2963.
[Bosdal 1985] Bosdal, T.; Lillehaug, J.R. Purification and kinetic properties of polynucleotide kinase from rat testes (1985), Biochim. Biophys. Acta, 840, 280-286.
[Shuman 1979] Shuman, S.; Hurwitz, J. 5-Hydroxyl polyribonucleotide kinase from HeLa cell nuclei. Purification and properties (1979), J. Biol. Chem., 254, 10396-10404.
[Levin 1976] Levin, C.J.; Zimmerman, S.B. A deoxyribonucleic acid kinase from nuclei of rat liver. Purification and properties (1976), J. Biol. Chem., 251, 1767-1774.
[Karimi-Busheri 1997] Karimi-Busheri, F.; Weinfeld, M. Purification and substrate specificity of polydeoxyribonucleotide kinases isolated from calf thymus and rat liver (1997), J. Cell. Biochem., 64, 258-272.
[Fanta 2001] Fanta, M.; Zhang, H.; Bernstein, N.; Glover, M.; Karimi-Busheri, F.; Weinfeld, M. Production, characterization, and epitope mapping of monoclonal antibodies against human polydeoxyribonucleotide kinase (2001), Hybridoma, 20, 237-242.
[Mani 2003] Mani, R.S.; Karimi-Busheri, F.; Fanta, M.; Cass, C.E.; Weinfeld, M. Spectroscopic studies of DNA and ATP binding to human polynucleotide kinase: evidence for a ternary complex (2003), Biochemistry, 42, 12077-12084.
[Karimi-Busheri 2007] Karimi-Busheri, F.; Rasouli-Nia, A.; Allalunis-Turner, J.; Weinfeld, M. Human polynucleotide kinase participates in repair of DNA double-strand breaks by nonhomologous end joining but not homologous recombination (2007), Cancer Res., 67, 6619-6625.
[Audebert 2006] Audebert, M.; Salles, B.; Weinfeld, M.; Calsou, P. Involvement of polynucleotide kinase in a poly(ADP-ribose) polymerase-1-dependent DNA double-strand breaks rejoining pathway (2006), J. Mol. Biol., 356, 257-265.
[Dobson 2006] Dobson, C.J.; Allinson, S.L. The phosphatase activity of mammalian polynucleotide kinase takes precedence over its kinase activity in repair of single strand breaks (2006), Nucleic Acids Res., 34, 2230-2237.
[Freschauf 2009] Freschauf, G.K.; Karimi-Busheri, F.; Ulaczyk-Lesanko, A.; Mereniuk, T.R.; Ahrens, A.; Koshy, J.M.; Rasouli-Nia, A.; Pasarj, P.; Holmes, C.F.; Rininsland, F.; Hall, D.G.; Weinfeld, M. Identification of a small molecule inhibitor of the human DNA repair enzyme polynucleotide kinase/phosphatase (2009), Cancer Res., 69, 7739-7746.
[Whiteside 2010] Whiteside, J.R.; Box, C.L.; McMillan, T.J.; Allinson, S.L. Cadmium and copper inhibit both DNA repair activities of polynucleotide kinase (2010), DNA Repair, 9, 83-89.
[Freschauf 2010] Freschauf, G.K.; Mani, R.S.; Mereniuk, T.R.; Fanta, M.; Virgen, C.A.; Dianov, G.L.; Grassot, J.M.; Hall, D.G.; Weinfeld, M. Mechanism of action of an imido-piperidine inhibitor of human polynucleotide kinase/phosphatase (2010), J. Biol. Chem., 285, 2351-2360.
[Weinfeld 2011] Weinfeld, M.; Mani, R.S.; Abdou, I.; Aceytuno, R.D.; Glover, J.N. Tidying up loose ends: the role of polynucleotide kinase/phosphatase in DNA strand break repair (2011), Trends Biochem. Sci., 36, 262-271.
[Heindl 2010] Heindl, K.; Martinez, J. Nol9 is a novel polynucleotide 5-kinase involved in ribosomal RNA processing (2010), EMBO J., 29, 4161-4171.
[Li 2011] Li, S.; Kanno, S.; Watanabe, R.; Ogiwara, H.; Kohno, T.; Watanabe, G.; Yasui, A.; Lieber, M.R. Polynucleotide kinase and aprataxin-like forkhead-associated protein (PALF) acts as both a single-stranded DNA endonuclease and a single-stranded DNA 3 exonuclease and can participate in DNA end joining in a biochemical system (2011), J. Biol. Chem., 286, 36368-36377.
[Schellenberg 2011] Schellenberg, M.; Williams, R. DNA end processing by polynucleotide kinase/phosphatase (2011), Proc. Natl. Acad. Sci. USA, 108, 20855-20856.
[Mair 2013] Mair, B.; Popow, J.; Mechtler, K.; Weitzer, S.; Martinez, J. Intron excision from precursor tRNA molecules in mammalian cells requires ATP hydrolysis and phosphorylation of tRNA-splicing endonuclease components (2013), Biochem. Soc. Trans., 41, 831-837.
[Karaca 2014] Karaca, E.; Weitzer, S.; Pehlivan, D.; Shiraishi, H.; Gogakos, T.; Hanada, T.; Jhangiani, S.N.; Wiszniewski, W.; Withers, M.; Campbell, I.M.; Erdin, S.; Isikay, S.; Franco, L.M.; Gonzaga-Jauregui, C.; Gambin, T.; Gelowani, V.; Hunter, J.V.; Yesil, G.; Koparir, E.; Yilmaz, S.; Brown, M.; Briskin, D.; H, H.a. Human CLP1 mutations alter tRNA biogenesis, affecting both peripheral and central nervous system function (2014), Cell, 157, 636-650.
[Schaffer 2014] Schaffer, A.E.; Eggens, V.R.; Caglayan, A.O.; Reuter, M.S.; Scott, E.; Coufal, N.G.; Silhavy, J.L.; Xue, Y.; Kayserili, H.; Yasuno, K.; Rosti, R.O.; Abdellateef, M.; Caglar, C.; Kasher, P.R.; Cazemier, J.L.; Weterman, M.A.; Cantagrel, V.; Cai, N.; Zweier, C.; Altunoglu, U.; Satkin, N.B.; Aktar, F.; Tuysuz, B. CLP1 founder mutation links tRNA splicing and maturation to cerebellar development and neurodegeneration (2014), Cell, 157, 651-663.
[Chatterjee 2015] Chatterjee, A.; Saha, S.; Chakraborty, A.; Silva-Fernandes, A.; Mandal, S.M.; Neves-Carvalho, A.; Liu, Y.; Pandita, R.K.; Hegde, M.L.; Hegde, P.M.; Boldogh, I.; Ashizawa, T.; Koeppen, A.H.; Pandita, T.K.; Maciel, P.; Sarkar, P.S.; Hazra, T.K. The role of the mammalian DNA end-processing enzyme polynucleotide kinase 3-phosphatase in spinocerebellar ataxia type 3 pathogenesis (2015), PLoS Genet., 11, e1004749 .
[Tsukada 2020] Tsukada, K.; Matsumoto, Y.; Shimada, M. Linker region is required for efficient nuclear localization of polynucleotide kinase phosphatase (2020), PLoS ONE, 15, e0239404 .